estrone
Type: small molecule
Organism: Homo sapiens
Identifier: CHEBI:17263

Targets:
estrone (small molecule) up-regulates the activity of ESR1 by chemical activation. PMID 9048584
estrone (small molecule) up-regulates the activity of ESR2 by chemical activation. PMID 9048584
estrone (small molecule) up-regulates the quantity of 17beta-estradiol (small molecule) as its precursor. PMID 8099587, PMID 8994190, PMID 16166196